RbsR1 regulon
Gardnerella vaginalis 409-05, RegPrecise 3

Biological process: Ribose utilization
Effector: Ribose
Regulator family: LacI
Regulator locus tag: HMPREF0424_1339
Regulog: RbsR1 - Bifidobacteriaceae
Regulator type: Transcription factor
Size: 6 genes in 1 operons
Method: comparative genomics reconstruction; positions are relative to the first gene's start codon

Regulated operons:
- rbsR1-rbsA-rbsC-rbsB-rbsD-rbsK. Sites: TTGCGGTAACGTTACCGCAT at -281 (score 7.1); TTGTGGGAACGTTATCTCAA at -237 (score 5.1). Genes: rbsR1 (HMPREF0424_1339): Transcriptional repressor of ribose utilization, LacI family; rbsA (HMPREF0424_1338): Ribose ABC transport system, ATP-binding protein RbsA (TC 3.A.1.2.1); rbsC (HMPREF0424_1337): Ribose ABC transport system, permease protein RbsC (TC 3.A.1.2.1); rbsB (HMPREF0424_1336): Ribose ABC transport system, periplasmic ribose-binding protein RbsB (TC 3.A.1.2.1); rbsD (HMPREF0424_1335): D-ribose pyranase (D-ribose mutarotase) (EC 5.5.1.n1); rbsK (HMPREF0424_1334): Ribokinase (EC 2.7.1.15).
